Organism: Homo sapiens

Complexes listed under this subunit:
- [this subunit] x2 [PDB; PDB:3lq9]

Subunit: DDIT4